EIF4G2: pathway-derived functional interactions
Reactome functional interaction network. Organism: Homo sapiens.

- EIF4G2 is acted on by [expression control] JUN, POU2F1, YY1.
- EIF4G2 is functionally linked, without direction, to [same complex] EIF4A1, EIF4A2, EIF4A3, EIF4E, EIF4E3.
- EIF4G2 is functionally linked, without direction, to [shared input] ARIH1, EIF4E2, HERC5, ISG15, UBE2L6.